MNXR119446: dihydromethanopterin reductase (acceptor)

Reaction: 5,6,7,8-tetrahydromethanopterin (MNXM1103753) + Acceptor (MNXM8975) = 7,8-dihydromethanopterin (MNXM3586) + a reduced two electron carrier (MNXM36)
Not balanced or not checked.
Compounds:
- 5,6,7,8-tetrahydromethanopterin (MNXM1103753; chebi:58103), C30H42N6O16P, charge -3, SMILES C[C@@H]1NC2=C(N[C@H]1[C@@H](C)NC1=CC=C(C[C@H](O)[C@H](O)[C@H](O)CO[C@H]3O[C@H](COP(=O)([O-])O[C@@H](CCC(=O)[O-])C(=O)[O-])[C@@H](O)[C@H]3O)C=C1)C(=O)NC(N)=N2
- Acceptor (MNXM8975; keggC:C00028)
- 7,8-dihydromethanopterin (MNXM3586; chebi:72788), C30H40N6O16P, charge -3, SMILES C[C@@H]1NC2=C(N=C1[C@@H](C)NC1=CC=C(C[C@H](O)[C@H](O)[C@H](O)CO[C@H]3O[C@H](COP(=O)([O-])O[C@@H](CCC(=O)[O-])C(=O)[O-])[C@@H](O)[C@H]3O)C=C1)C(=O)NC(N)=N2
- a reduced two electron carrier (MNXM36; metacycM:Donor-H2), H4*, charge 0, SMILES [H][*]([H])([H])[H]
EC numbers: 1.5.99.15 (dihydromethanopterin reductase (acceptor))

The same reaction in each source database:
- MetaCyc RXN-15555: tetrahydromethanopterin + an oxidized electron carrier <= 7,8-dihydromethanopterin + a reduced two electron carrier
- ModelSEED rxn40752: H4MPT + Acceptor = 7,8-Dihydromethanopterin + Donor-H2
